A logical model (Homo sapiens)


Species
- AP-1_complex: symbol csa4; levels 0-1; GeneID 3725; hgnc 6204; UniProt P05412 JUN; hgnc JUN; Ensembl ENSG00000177606; refseq NM_002228; Ensembl ENSG00000130522; hgnc 6206
- JNK_complex_cell: symbol csa12; levels 0-1; fixed; EC 2.7.11.24; refseq NM_001278547; Ensembl ENSG00000107643; hgnc MAPK8; UniProt P45983 MAPK8; hgnc 6881; GeneID 5599; Ensembl ENSG00000109339
- MLK1/2/3_complex: symbol csa2; levels 0-1; refseq NM_001284230; hgnc 6861; hgnc MAP3K9; Ensembl ENSG00000006432; GeneID 4293; UniProt P80192 MAP3K9; EC 2.7.11.25; GeneID 4294
- MEKK1/4_complex: symbol csa3; levels 0-1; refseq NM_005921; Ensembl ENSG00000095015; UniProt Q13233 MAP3K1; hgnc 6848; hgnc MAP3K1; GeneID 4214; EC 2.7.11.25; refseq NM_001291958
- JNK_complex_cell: symbol csa1; levels 0-1; EC 2.7.11.24; hgnc MAPK9; Ensembl ENSG00000050748; UniProt P45984 MAPK9; hgnc 6886; GeneID 5601; refseq NM_001135044; refseq NM_001278547
- SARS-CoV-1_space_proteins_complex: symbol csa5; levels 0-1; fixed; GeneID 1489668; UniProt P59594 S; hgnc S; UniProt P59635; GeneID 1489674; UniProt P59633; GeneID 1489670; UniProt P59632
- Innate_space_Immunity_phenotype: symbol sa16; levels 0-1; GO:0045087
- Autophagy_phenotype: symbol sa18; levels 0-1; GO:0006914
- Apoptosis_phenotype: symbol sa17; levels 0-1; GO:0006915
- ATF2_phosphorylated: symbol sa33; levels 0-1; refseq NM_001880; UniProt P15336 ATF2; GeneID 1386; hgnc 784; hgnc ATF2; Ensembl ENSG00000115966
- BCL2_phosphorylated: symbol sa12; levels 0-1; hgnc BCL2; refseq NM_000657; GeneID 596; UniProt P10415 BCL2; Ensembl ENSG00000171791; refseq NM_000633; hgnc 990
- 7a: symbol sa76; levels 0-1; fixed; UniProt P59635; GeneID 1489674
- TP53_space_signalling_phenotype: symbol sa36; levels 0-1; GO:0072331
- 3a: symbol sa77; levels 0-1; fixed; UniProt P59632; GeneID 1489669
- TP53_phosphorylated: symbol sa34; levels 0-1; Ensembl ENSG00000141510; hgnc 11998; GeneID 7157; hgnc TP53; UniProt P04637 TP53; refseq NM_000546
- 3b: symbol sa75; levels 0-1; fixed; UniProt P59633; GeneID 1489670
- MAP2K7_phosphorylated: symbol sa5; levels 0-1; EC 2.7.12.2; GeneID 5609; UniProt O14733 MAP2K7; Ensembl ENSG00000076984; hgnc 6847; refseq NM_001297555; hgnc MAP2K7
- S: symbol sa78; levels 0-1; fixed; GeneID 1489668; UniProt P59594 S; hgnc S
- MAP2K4_phosphorylated: symbol sa4; levels 0-1; EC 2.7.12.2; hgnc 6844; Ensembl ENSG00000065559; refseq NM_001281435; UniProt P45985 MAP2K4; hgnc MAP2K4; GeneID 6416

Logical rules
- AP-1_complex: level 1 if csa1 = 1 or sa75 = 1; otherwise 0
   inputs: JNK_complex_cell (csa1) (activates), 3b (activates)
   PMID 21561061
- MLK1/2/3_complex: level 1 if csa5 = 1; otherwise 0
   inputs: SARS-CoV-1_space_proteins_complex (activates)
   PMID 31226023
   Vero E6 cells
- MEKK1/4_complex: level 1 if csa5 = 1; otherwise 0
   inputs: SARS-CoV-1_space_proteins_complex (activates)
   PMID 31226023
   Vero E6 cells
- JNK_complex_cell (csa1): level 1 if (sa4 = 1 or sa5 = 1 or sa76 = 1 or sa77 = 1) and csa12 = 1 or csa12 = 1 and sa78 = 1; otherwise 0
   inputs: JNK_complex_cell (csa12) (activates), MAP2K4_phosphorylated (activates), MAP2K7_phosphorylated (activates), 7a (activates), 3a (activates), S (activates)
   PMID 17141229, PMID 17267381
   Vero E6 cell Vero E6 cells
- Innate_space_Immunity_phenotype: level 1 if csa4 = 1; otherwise 0
   inputs: AP-1_complex (activates)
   PMID 31226023
- Autophagy_phenotype: level 1 if sa12 = 1; otherwise 0
   inputs: BCL2_phosphorylated (activates)
   PMID 31226023
- Apoptosis_phenotype: level 1 if sa12 = 0; otherwise 0
   inputs: BCL2_phosphorylated (inhibits)
   PMID 31226023
- ATF2_phosphorylated: level 1 if csa1 = 1; otherwise 0
   inputs: JNK_complex_cell (csa1) (activates)
   PMID 7824938
- BCL2_phosphorylated: level 1 if csa1 = 1; otherwise 0
   inputs: JNK_complex_cell (csa1) (activates)
   PMID 10567572
- TP53_space_signalling_phenotype: level 1 if sa34 = 1; otherwise 0
   inputs: TP53_phosphorylated (activates)
   PMID 9724739
- TP53_phosphorylated: level 1 if csa1 = 1; otherwise 0
   inputs: JNK_complex_cell (csa1) (activates)
   PMID 9724739
- MAP2K7_phosphorylated: level 1 if csa2 = 1 or csa5 = 1; otherwise 0
   inputs: MLK1/2/3_complex (activates), SARS-CoV-1_space_proteins_complex (activates)
   PMID 31226023
   Vero E6 cells
- MAP2K4_phosphorylated: level 1 if csa3 = 1 or csa5 = 1; otherwise 0
   inputs: MEKK1/4_complex (activates), SARS-CoV-1_space_proteins_complex (activates)
   PMID 31226023
   Vero E6 cells

This is 940 (SBML model, repository marinaEM/Hipathia_IFN1_Renin-Angiotensin_analysis).

Organism: Homo sapiens